Kinetic measurements of one enzymatic reaction
Hordeum vulgare: beta-glucosidase (EC 3.2.1.21). Source: Barley beta-D-glucan exohydrolases with beta-D-glucosidase activity. Purification, characterization, and determination of primary structure from a cDNA clone (PMID 8617814).
  forward direction; tissue seed
Hordeum vulgare: beta-mannosidase (EC 3.2.1.25), B5A496. Source: Rice family GH1 glycoside hydrolases with beta-D-glucosidase and beta-D-mannosidase activities (PMID 19766588).
  forward direction; tissue germ; rate law Michaelis-Menten; recombinant; pH 4, 30 °C; concentration(Cellopentaose) 0.0001 to 0.09 M, concentration(unknown compound) 2e-08 to 1e-07 M, Km(Cellopentaose) 0.00033 ± 2e-05 M, kcat/Km(Cellopentaose) 4.02e+04 ± 800 M^-1 s^-1, kcat 12.9 ± 0.4 s^-1
Hordeum vulgare: glucan 1,3-beta-glucosidase (EC 3.2.1.58). Source: Barley beta-D-glucan exohydrolases with beta-D-glucosidase activity. Purification, characterization, and determination of primary structure from a cDNA clone (PMID 8617814).
  forward direction; tissue seed
Hordeum vulgare: glucan 1,4-beta-glucosidase (EC 3.2.1.74).
  forward direction; rate law Michaelis-Menten; pH 5, 37 °C; kcat/Km(Cellopentaose) 2.844e+04 ± 440 M^-1 s^-1, Km(Cellopentaose) 0.00041 ± 2e-05 M, kcat 11.66 ± 0.76 s^-1
Oryza sativa: beta-glucosidase (EC 3.2.1.21), BGLU26 (A3BMZ5). Source: Rice family GH1 glycoside hydrolases with beta-D-glucosidase and beta-D-mannosidase activities (PMID 19766588).
  forward direction; tissue seedling; rate law Michaelis-Menten; recombinant; pH 4.5, 40 °C; concentration(unknown compound) 2e-08 to 1e-07 M, concentration(Cellopentaose) 0.0001 to 0.09 M, kcat 1.07 ± 0.03 s^-1, kcat/Km(Cellopentaose) 1.85e+04 ± 400 M^-1 s^-1, Km(Cellopentaose) 6e-05 ± 1e-05 M
Oryza sativa: beta-glucosidase (EC 3.2.1.21), BGLU7 (Q75I93). Source: Beta-glucosidase, exo-beta-glucanase and pyridoxine transglucosylase activities of rice BGlu1 (PMID 14692878).
  forward direction; rate law Michaelis-Menten; recombinant; pH 5, 30 °C; kcat 16.9 ± 0.06 s^-1, kcat/Km(Cellopentaose) 7.15e+04 ± 2200 M^-1 s^-1, Km(Cellopentaose) 0.00024 ± 1e-05 M
Oryza sativa: beta-glucosidase (EC 3.2.1.21), BGLU8 (Q75I94). Source: Rice family GH1 glycoside hydrolases with beta-D-glucosidase and beta-D-mannosidase activities (PMID 19766588).
  forward direction; tissue seedling; rate law Michaelis-Menten; recombinant; pH 5, 30 °C; concentration(unknown compound) 2e-08 to 1e-07 M, Km(Cellopentaose) 0.00015 ± 1e-05 M, kcat 15.9 ± 0.1 s^-1, kcat/Km(Cellopentaose) 1.09e+05 ± 3000 M^-1 s^-1, concentration(Cellopentaose) 0.0001 to 0.09 M

Reaction: H2O + Cellopentaose <-> D-Glucose + Cellotetraose (SABIO-RK)